SynGO synapse annotation of Sorcs3
Organism: Mus musculus
Type: Gene Ontology causal activity model
Rationale: Figure 1: "SORCS3 localizes to the post-synaptic density of hippocampal neurons" - "SORCS3 was detected in fractions encompassing the synaptic plasma membrane or the postsynaptic density (PSD), but not in synaptic vesicle-enriched fractions. The localization of SORCS3 at the PSD was further supported by unbiased proteomics approaches to identify proteins that interact with the cytoplasmic tail of the receptor in neurons...Two prominent proteins were purified on CS3-CT columns that were identified as PSD93 and PSD95 by mass spectrometry (Figure 1B). These proteins were not recovered on columns containing a carboxyl terminal peptide of the related receptor SORCS2 (CS2-CT, Figure 2B). The ability of SORCS3 to interact with PSD95 was confirmed in transiently transfected COS7 cells showing co-immunoprecipitation of SORCS3 with an antiserum directed against PSD95 (Figure 1C)." - Based on the known transmembrane topology of the protein, the "integral component of ... membrane" term was chosen.. Experimental description: "Hippocampi of mice were dissected and homogenized in"
Gene products: Sorcs3

Annotated activities:
1. activity of Sorcs3 [cell fractionation, direct assay, immunodetection assay, qualitative western immunoblotting: PMID 24069373]
   occurs in: postsynaptic density membrane (part of glutamatergic synapse (part of hippocampal formation)) [PMID 24069373]